The Putative Propionibacterium Outer Membrane Porin C (PP-OmpC) Family (TC 9.B.162)
============================================================

Transporter Classification Database family. Class 9: Incompletely Characterized Transport Systems; subclass 9.B: Putative transport proteins.

The PP-OmpC Family consists of a few closely related proteins found in the NCBI and UniProt databases, all small proteins from Propeionibacteria. They are annotated as outer membrane porins. They are not demonstrably homologous to other proteins in the databases. A publication describing these proteins was not found. Their characterization as porins is therefore uncertain.